CPSF7 (cleavage and polyadenylation specific factor 7, 59kDa)
Signalling relations curated in SPIKE. Organism: Homo sapiens.

- Interacts with: NUDT21 (Y2H) [PMID 17145710]; WBP4 [PMID 16055720]; GCC1 (IP) [PMID 16189514, 16713569]; PRMT2 (IP) [PMID 16189514, 16713569]; NCK2 (IP) [PMID 16189514, 16713569]; EWSR1 (IP) [PMID 16189514, 16713569]; DVL2 (IP) [PMID 16189514, 16713569]; SORBS3 (Y2H) [PMID 16189514, 17145710]; ATXN1 (IP) [PMID 16713569]; WWOX [PMID 16055720]; U2AF2 (Y2H) [PMID 17024186]